Ortholog: wingless-type MMTV integration site family, member 10
KEGG ortholog K01357
Symbol: WNT10

[Pathways]
* mTOR signaling pathway (map04150)
* Wnt signaling pathway (map04310)
* Hippo signaling pathway (map04390)
* Cadherin signaling (map04519)
* Signaling pathways regulating pluripotency of stem cells (map04550)
* Melanogenesis (map04916)
* Cushing syndrome (map04934)
* Alzheimer disease (map05010)
* Pathways of neurodegeneration - multiple diseases (map05022)
* Human papillomavirus infection (map05165)
* Pathways in cancer (map05200)
* Proteoglycans in cancer (map05205)
* Basal cell carcinoma (map05217)
* Breast cancer (map05224)
* Hepatocellular carcinoma (map05225)
* Gastric cancer (map05226)

[Diseases]
* Split-hand/foot malformation (H00471)
* Tooth agenesis (H00625)
* Odontoonychodermal dysplasia (H00646)
* Schopf-Schulz-Passarge syndrome (H00781)

[Functional classification]
* KEGG Orthology (KO) > Brite Hierarchies > Protein families: signaling and cellular processes > Glycosaminoglycan binding proteins
* Glycosaminoglycan binding proteins > Heparan sulfate / Heparin > Morphogens

[Genes in model organisms]
* Homo sapiens (human): WNT10B, WNT10A
* Mus musculus (house mouse): Wnt10a, Wnt10b
* Drosophila melanogaster (fruit fly): Wnt10
* Rattus norvegicus (rat): Wnt10b, Wnt10a
* Danio rerio (zebrafish): wnt10a, wnt10b

[Cross-references]
* GO: 0005109

[References]
* Kirikoshi H et al. WNT10A and WNT6, clustered in human chromosome 2q35 region with head-to-tail manner, are strongly coexpressed in SW480 cells. Biochem Biophys Res Commun 283:798-805 (2001) doi:10.1006/bbrc.2001.4855
* Hardiman G et al. Isolation, characterization and chromosomal localization of human WNT10B. Cytogenet Cell Genet 77:278-82 (1997) PMID:9284937
* Lekven AC et al. Wnt1 and wnt10b function redundantly at the zebrafish midbrain-hindbrain boundary. Dev Biol 254:172-87 (2003) doi:10.1016/S0012-1606(02)00044-1
